MNXR102980: Phospholipase A1 (phosphatidylethanolamine, n-C18:1) (periplasm)

Reaction: (9Z)-octadecenoate + H(+) + 2-Acyl-sn-glycero-3-phosphoethanolamine (n-C18:1) = Phosphatidylethanolamine (dioctadec-11-enoyl, n-C18:1) + H2O
Mass and charge balanced.
Compounds:
- (9Z)-octadecenoate (MNXM1364393; chebi:30823), C18H33O2, charge -1, SMILES CCCCCCCC/C=C\CCCCCCCC(=O)[O-]
- H(+) (MNXM1; mnx:PROTON), H, charge 1, SMILES [H+]
- 2-Acyl-sn-glycero-3-phosphoethanolamine (n-C18:1) (MNXM3449; biggM:2agpe181), C23H46NO7P, charge 0, SMILES CCCCCCC=CCCCCCCCCCC(=O)OCC(O)COP(=O)([O-])OCC[NH3+]
- Phosphatidylethanolamine (dioctadec-11-enoyl, n-C18:1) (MNXM2150; biggM:pe181), C41H78NO8P, charge 0, SMILES CCCCCCC=CCCCCCCCCCC(=O)OCC(COP(=O)([O-])OCC[NH3+])OC(=O)CCCCCCCCCC=CCCCCCC
- H2O (WATER; mnx:WATER), H2O, charge 0, SMILES [H]O[H]

The same reaction in each source database:
- BiGG PLIPA1E181pp (Phospholipase A1 (phosphatidylethanolamine, n-C18:1) (periplasm)): 2-Acyl-sn-glycero-3-phosphoethanolamine (n-C18:1) + H+ + Octadecenoate (n-C18:1) = H2O H2O + Phosphatidylethanolamine (dioctadec-11-enoyl, n-C18:1)
- VMH PLIPA1E181: Water + phosphatidylethanolamine (dioctadec-11-enoyl, n-C18:1) => h + octadecenoate (n-C18:1) + 2-Acyl-sn-glycero-3-phosphoethanolamine (n-C18:1)
